control of gene expression by vitamin d receptor

Organism: Homo sapiens
Source: BioCarta (as imported by the Pathway Interaction Database) vdrpathway

Outcomes:
- histone acetylation: positive regulators: p300/CBP {form 1}
- histone acetylation: positive regulators: p/CIP/PCAF/TIF2/GRIP1/SRC1
- histone deacetylation: positive regulators: HDAC/NCOR1/ALIEN
- histone methylation: positive regulators: CARM1/PRMT1

Steps (the source gives no order):

Step 1: Gene expression
Positive regulators: the process histone deacetylation
Negative regulators: RXR/VDR/WSTF/WINAC [nucleus]
Where:
  RXR/VDR/WSTF/WINAC = complex of BAF170 (SMARCC2), Topo II-beta (TOP2B), RXR (RXRA), WSTF (BAZ1B), BAF250 (ARID1A), VDR, BAF155 (SMARCC1), BAF53 (ACTL6A), CAF1p150 (CHAF1A), FACTp140 (SUPT16H), BRG1 (SMARCA4), BAF60a (SMARCD1), BAF57 (SMARCE1)

Step 2: Gene expression
Positive regulators: the process histone acetylation | the process histone methylation | RXR/VDR/WSTF/WINAC [nucleus] | NCOA62/TSC2/TRAP220 [nucleus]
Where:
  NCOA62/TSC2/TRAP220 = complex of PBP (MED1), TSC2, NCOA62 (SNW1)

Participating genes (27): ACTL6A, ARID1A, BAZ1B, CARM1, CHAF1A, COPS2, CREBBP, EP300, HDAC1, KAT2B, MED1, NCOA1, NCOA2, NCOA3, NCOR1, PRMT1, RXRA, SMARCA4, SMARCC1, SMARCC2, SMARCD1, SMARCE1, SNW1, SUPT16H, TOP2B, TSC2, VDR